1-Alkyl-2-arachidonyl-sn-glycero-3-phosphoethanolamine (cpd03099) in ModelSEED biochemistry

formula C25H43NO7PR, charge 0, mass 500.0; SMILES *OC[C@H](COP(=O)([O-])OCC[NH3+])OC(=O)CCC/C=C\C/C=C\C/C=C\C/C=C\CCCCC

Synonyms: 1-O-alkyl-2-(5Z,8Z,11Z,14Z)-eicosatetraenoyl-sn-glycero-3-phosphoethanolamine; 1-O-alkyl-2-(5Z,8Z,11Z,14Z)-icosatetraenoyl-sn-glycero-3-phosphoethanolamine zwitterion; 1-Organyl-2-arachidonyl-sn-glycero-3-phosphoethanolamine; 1-organyl-2-arachidonyl-sn-glycero-3-phosphoethanolamine

KEGG C05210; MetaCyc 1-ALKYL-2-ARACHIDONYL-SN-GLYCERO-3-PETH; ChEBI 76251

Formed in:
- 1-Alkyl-2-arachidonyl-sn-glycero-3-phosphocholine + 1-Radyl-2-lyso-sn-glycero-3-phosphoethanolamine <=> 1-Alkyl-sn-glycero-3-phosphocholine + 1-Alkyl-2-arachidonyl-sn-glycero-3-phosphoethanolamine (rxn03230, EC 2.3.1.147)
- 1-Alkyl-2-arachidonyl-sn-glycero-3-phosphocholine + 1-Alkyl-sn-glycero-3-phosphoethanolamine <=> 1-Alkyl-2-arachidonyl-sn-glycero-3-phosphoethanolamine + 1-Alkyl-sn-glycero-3-phosphocholines (rxn17458, EC 2.3.1.147)
- 1-Alkyl-2-arachidonyl-sn-glycero-3-phosphocholine + 1-Alkyl-sn-glycero-3-phosphoethanolamine <=> 1-Alkyl-sn-glycero-3-phosphocholine + 1-Alkyl-2-arachidonyl-sn-glycero-3-phosphoethanolamine (rxn48985)